galactosylgalactosylxylosylprotein 3-beta-glucuronosyltransferase
Rhea reaction RHEA:24168

Enzyme classification: EC 2.4.1.135, galactosylgalactosylxylosylprotein 3-beta-glucuronosyltransferase
Equation: 3-O-(beta-D-galactosyl-(1->3)-beta-D-galactosyl-(1->4)-beta-D-xylosyl)-L-seryl-[protein] + UDP-alpha-D-glucuronate = 3-O-(beta-D-GlcA-(1->3)-beta-D-Gal-(1->3)-beta-D-Gal-(1->4)-beta-D-Xyl)-L-seryl-[protein] + UDP + H(+)
Left side:
- 3-O-(beta-D-galactosyl-(1->3)-beta-D-galactosyl-(1->4)-beta-D-xylosyl)-L-seryl-[protein]: GENERIC:12571; reactive part O(3)-(beta-D-galactosyl-(1->3)-beta-D-galactosyl-(1->4)-beta-D-xylosyl)-L-serine residue (CHEBI:132090)
- UDP-alpha-D-glucuronate [UDP-α-D-glucuronate(3−)]: CHEBI:58052; formula C15H19N2O18P2, charge -3; SMILES O=C([O-])[C@H]1O[C@H](OP(=O)([O-])OP(=O)([O-])OC[C@H]2O[C@@H](n3ccc(=O)[nH]c3=O)[C@H](O)[C@@H]2O)[C@H](O)[C@@H](O)[C@@H]1O
Right side:
- 3-O-(beta-D-GlcA-(1->3)-beta-D-Gal-(1->3)-beta-D-Gal-(1->4)-beta-D-Xyl)-L-seryl-[protein]: GENERIC:12573; reactive part 3-O-(beta-D-glucuronosyl-(1->3)-beta-D-galactosyl-(1->3)-beta-D-galactosyl-(1->4)-beta-D-xylosyl)-L-serine residue (CHEBI:132093)
- UDP [UDP(3−)]: CHEBI:58223; formula C9H11N2O12P2, charge -3; SMILES O=c1ccn([C@@H]2O[C@H](COP(=O)([O-])OP(=O)([O-])[O-])[C@@H](O)[C@H]2O)c(=O)[nH]1
- H(+) [hydron]: CHEBI:15378; formula H, charge 1; SMILES [H+]
Reaction SMILES (left to right): *N[C@@H](CO[C@@H]1OC[C@@H](O[C@@H]2O[C@H](CO)[C@H](O)[C@H](O[C@@H]3O[C@H](CO)[C@H](O)[C@H](O)[C@H]3O)[C@H]2O)[C@H](O)[C@H]1O)C(*)=O.O=C1C=CN([C@@H]2O[C@H](COP(=O)([O-])OP(=O)([O-])O[C@H]3O[C@H](C(=O)[O-])[C@@H](O)[C@H](O)[C@H]3O)[C@@H](O)[C@H]2O)C(=O)N1>>*N[C@@H](CO[C@@H]1OC[C@@H](O[C@@H]2O[C@H](CO)[C@H](O)[C@H](O[C@@H]3O[C@H](CO)[C@H](O)[C@H](O[C@@H]4O[C@H](C(=O)[O-])[C@@H](O)[C@H](O)[C@H]4O)[C@H]3O)[C@H]2O)[C@H](O)[C@H]1O)C(*)=O.O=C1C=CN([C@@H]2O[C@H](COP(=O)([O-])OP(=O)([O-])[O-])[C@@H](O)[C@H]2O)C(=O)N1.[H+]
Status: approved, chemically balanced.
Gene Ontology function: GO:0015018 galactosylgalactosylxylosylprotein 3-beta-glucuronosyltransferase activity
Cross-references: MetaCyc 2.4.1.135-RXN; KEGG R05928
Specific form of: alcohol glucuronate acceptor + UDP-alpha-D-glucuronate = a beta-D-glucuronoside + UDP + H(+) (RHEA:63692)

Enzymes curated in Swiss-Prot (16 proteins, 8 organisms):
- Caenorhabditis elegans: sqv-8, Galactosylgalactosylxylosylprotein 3-beta-glucuronosyltransferase sqv-8 (Q09363; experimental; PMID:11005858)
- Drosophila melanogaster (Fruit fly): GlcAT-I, Galactosylgalactosylxylosylprotein 3-beta-glucuronosyltransferase I (O97422; by similarity); GlcAT-S, Galactosylgalactosylxylosylprotein 3-beta-glucuronosyltransferase S (Q9VLA1; experimental; PMID:12511570); GlcAT-P, Galactosylgalactosylxylosylprotein 3-beta-glucuronosyltransferase P (Q9VTG7; experimental; PMID:12511570)
- Homo sapiens (Human): B3GAT3, Galactosylgalactosylxylosylprotein 3-beta-glucuronosyltransferase 3 (O94766; experimental; PMID:25893793); B3GAT2, Galactosylgalactosylxylosylprotein 3-beta-glucuronosyltransferase 2 (Q9NPZ5; by similarity); B3GAT1, Galactosylgalactosylxylosylprotein 3-beta-glucuronosyltransferase 1 (Q9P2W7; by similarity)
- Rattus norvegicus (Rat): B3gat1, Galactosylgalactosylxylosylprotein 3-beta-glucuronosyltransferase 1 (O35789; experimental; PMID:19181664, PMID:9804790); B3gat2, Galactosylgalactosylxylosylprotein 3-beta-glucuronosyltransferase 2 (Q9Z137; by similarity)
- Canis lupus familiaris (Dog) (Canis familiaris): B3GAT2, Galactosylgalactosylxylosylprotein 3-beta-glucuronosyltransferase 2 (Q5CAZ6; by similarity); B3GAT1, Galactosylgalactosylxylosylprotein 3-beta-glucuronosyltransferase 1 (Q5CB03; by similarity)
- Cricetulus griseus (Chinese hamster) (Cricetulus barabensis griseus): B3GAT3, Galactosylgalactosylxylosylprotein 3-beta-glucuronosyltransferase 3 (Q9WU47; by similarity)
- Mus musculus (Mouse): B3gat3, Galactosylgalactosylxylosylprotein 3-beta-glucuronosyltransferase 3 (P58158; by similarity); B3gat2, Galactosylgalactosylxylosylprotein 3-beta-glucuronosyltransferase 2 (P59270; by similarity); B3gat1, Galactosylgalactosylxylosylprotein 3-beta-glucuronosyltransferase 1 (Q9CW73; by similarity)
- Pan troglodytes (Chimpanzee): B3GAT1, Galactosylgalactosylxylosylprotein 3-beta-glucuronosyltransferase 1 (Q5CB04; by similarity)

Literature: PMID:4260846, PMID:9506957, PMID:5770003
